Monoacylglycero-3-phosphoethanolamine

SwissLipids class SLM:000055202.
Abbreviation: LPE
Synonyms: Lysophosphatidylethanolamine
Parent class: Glycerophosphoethanolamine
Formula: C5H12NO6PR2
SMILES: [NH3+]CCOP([O-])(=O)OCC(CO[*])O[*]
ChEBI: CHEBI:78201
Subclasses: 1-acylglycero-3-phosphoethanolamine; 2-acylglycero-3-phosphoethanolamine
Lipid structures in the class: 129